Curated chemical-gene interactions, Comparative Toxicogenomics Database
Organism: Homo sapiens

The compound results in increased phosphorylation of protein:
- CEBPB, MAPK1, MAPK3 (PMID 28038998)
- ACACA (PMID 15297373)
- ACACB (PMID 16873680)
- FOXO1 (PMID 25065674)
- PRKAA1 (PMID 23266269)
- PRKAA2 (PMID 18482975)
- TP53 (PMID 33070465)

The compound results in increased expression of protein:
- CAT, FOXO1, SOD2 (PMID 25065674)
- ACADM, CPT1A (PMID 25743752)
- SQSTM1 (PMID 33070465)

The compound results in increased expression of mRNA:
- ACADM, CPT1A (PMID 25743752)
- CAT, SOD2 (PMID 25065674)
- CYP4F2 (PMID 21205922)

The compound results in decreased activity of protein:
- MMP2, MMP9 (PMID 20590612)
- MTOR (PMID 19625624)
- SLC15A1 (PMID 22108913)

The compound results in decreased expression of mRNA:
- CCNA2, CCNB1 (PMID 12730239)
- INSR (PMID 15694368)

The compound results in decreased expression of protein:
- CCNA2, CCNB1 (PMID 12730239)
- INSR (PMID 15694368)

The compound results in increased expression of protein modified form:
- ACACA, PRKAA1 (PMID 25743752)

The compound results in decreased phosphorylation of protein:
- EIF2S1 (PMID 22898769)
- RPS6 (PMID 19625624)

The compound results in decreased expression of protein modified form:
- APP (PMID 20080969)

The compound results in decreased localization of protein:
- ELAVL1 (PMID 12730239)

The compound results in increased activity of protein:
- FOXO1 (PMID 25065674)

The compound results in decreased activity of promoter:
- INSR (PMID 15694368)

Interactions in context:
- the compound promotes the reaction [ABL1 protein mutant form binds to BECN1 protein] (PMID 33070465)
- the compound promotes the reaction [ABL1 protein mutant form binds to XPO1 protein] (PMID 33070465)
- the compound promotes the reaction [ABL1 protein mutant form binds to YWHAQ protein] (PMID 33070465)
- the compound results in decreased expression of and affects the localization of ABL1 protein mutant form (PMID 33070465)
- the compound inhibits the reaction [TGFB1 protein results in increased expression of ACTA2 protein] (PMID 27688165)
- the compound inhibits the reaction [Ethanol results in decreased expression of ATG5 protein] (PMID 24582693)
- the compound promotes the reaction [XPO1 protein binds to BECN1 protein] (PMID 33070465)
- the compound results in increased expression of and affects the localization of BECN1 protein (PMID 33070465)
- the compound inhibits the reaction [Sunitinib results in increased cleavage of CASP3 protein] (PMID 21906609)
- the compound inhibits the reaction [Sunitinib results in increased cleavage of CASP7 protein] (PMID 21906609)
- the compound promotes the reaction [FOXO1 protein results in increased expression of CAT mRNA] (PMID 25065674)
- the compound inhibits the reaction [Palmitic Acid results in increased expression of CCL3 mRNA] (PMID 21745629)
- the compound inhibits the reaction [ELAVL1 protein binds to CCNA2 3' UTR] (PMID 12730239)
- the compound inhibits the reaction [ELAVL1 protein binds to CCNB1 3' UTR] (PMID 12730239)
- the compound results in increased expression of and affects the localization of CD36 protein (PMID 28038998)
- the compound inhibits the reaction [TGFB1 protein results in increased expression of COL1A1 protein] (PMID 27688165)
- the compound inhibits the reaction [TP53 gene mutant form results in increased expression of CPT1A protein] (PMID 33070465)
- the compound inhibits the reaction [Palmitic Acid results in increased expression of CXCL8 mRNA] (PMID 21745629)
- dorsomorphin inhibits the reaction [the compound results in increased expression of CYP4F2 mRNA] (PMID 21205922)
- PRKAA1 protein affects the reaction [the compound results in increased expression of CYP4F2 mRNA] (PMID 21205922)
- PRKAA2 protein affects the reaction [the compound results in increased expression of CYP4F2 mRNA] (PMID 21205922)
- the compound inhibits the reaction [EGFR protein results in increased import of Deoxyglucose] (PMID 19625624)
- the compound promotes the reaction [FOXO1 protein results in increased expression of SOD2 mRNA] (PMID 25065674)
- the compound inhibits the reaction [TNF protein promotes the reaction [Oxygen deficiency results in increased expression of GPR68 mRNA]] (PMID 28174749)
- the compound inhibits the reaction [TNF protein results in increased expression of GPR68 mRNA] (PMID 28174749)
- 5'-amino-5'-deoxyadenosine inhibits the reaction [the compound results in decreased activity of INSR promoter] (PMID 15694368)
- 5'-amino-5'-deoxyadenosine inhibits the reaction [the compound results in decreased expression of INSR mRNA] (PMID 15694368)
- 5'-amino-5'-deoxyadenosine inhibits the reaction [the compound results in decreased expression of INSR protein] (PMID 15694368)
- Dipyridamole inhibits the reaction [the compound results in decreased activity of INSR promoter] (PMID 15694368)
- Dipyridamole inhibits the reaction [the compound results in decreased expression of INSR mRNA] (PMID 15694368)
- Dipyridamole inhibits the reaction [the compound results in decreased expression of INSR protein] (PMID 15694368)
- the compound inhibits the reaction [TGFB1 protein results in decreased expression of MMP13 protein] (PMID 27688165)
- the compound inhibits the reaction [TGFB1 protein results in decreased expression of PPARG protein] (PMID 27688165)
- the compound inhibits the reaction [tert-Butylhydroperoxide results in decreased expression of PPARGC1A protein] (PMID 25522270)
- the compound promotes the reaction [Quercetin results in increased phosphorylation of and results in increased activity of PRKAA1 protein] (PMID 19293639)
- the compound results in increased phosphorylation of and results in increased activity of PRKAA1 protein (PMID 16873680, 19293639)
- Quercetin promotes the reaction [the compound results in increased phosphorylation of and results in increased activity of PRKAA1 protein] (PMID 19293639)
- the compound results in increased phosphorylation of and results in increased activity of PRKAA2 protein (PMID 16873680)
- PTEN protein results in increased susceptibility to the compound (PMID 19625624)
- the compound inhibits the reaction [TGFB1 protein results in decreased expression of SIRT1 protein] (PMID 27688165)
- [the compound co-treated with Sirolimus] results in increased expression of SQSTM1 protein (PMID 33070465)
- TP53 gene mutant form promotes the reaction [the compound results in increased expression of SQSTM1 protein] (PMID 33070465)
- the compound inhibits the reaction [TGFB1 protein results in decreased phosphorylation of STK11 protein] (PMID 27688165)
- the compound inhibits the reaction [TGFB1 protein results in increased expression of TIMP1 protein] (PMID 27688165)
- the compound promotes the reaction [TP53 gene mutant form results in increased phosphorylation of ULK1 protein] (PMID 33070465)
- [Resveratrol co-treated with the compound] inhibits the reaction [Glucose results in increased expression of TP53 protein] (PMID 26188290)
- TP53 gene mutant form promotes the reaction [the compound results in increased phosphorylation of ULK1 protein] (PMID 33070465)
- the compound results in increased expression of and results in increased phosphorylation of ULK1 protein (PMID 33070465)
- the compound inhibits the reaction [[nickel chloride results in increased abundance of Nickel] which results in increased secretion of VEGFA protein] (PMID 30724446)
- the compound promotes the reaction [XPO1 protein binds to YWHAQ protein] (PMID 33070465)

Effects on cell and tissue processes:
- the compound results in increased activation of protein kinase activity, in Hep G2 Cells (PMID 25743752)
- the compound results in increased AMP-activated protein kinase activity, in Hep G2 Cells (PMID 28038998)
- [the compound results in increased positive regulation of protein serine/threonine kinase activity] which results in increased AMP-activated protein kinase activity, in Myeloid Progenitor Cells, Cell Line, Tumor (PMID 33070465)
- TP53 gene mutant form promotes the reaction [[the compound results in increased positive regulation of protein serine/threonine kinase activity] which results in increased AMP-activated protein kinase activity], in Myeloid Progenitor Cells, Cell Line, Tumor (PMID 33070465)
- the compound inhibits the reaction [APP protein results in increased apoptotic process], in Brain, Cell Line, Tumor (PMID 26271894)
- the compound inhibits the reaction [[Arachidonic Acid co-treated with Iron] results in increased apoptotic process], in Hep G2 Cells (PMID 27916511)
- the compound results in decreased autophagy, in HT29 Cells (PMID 16990266)
- the compound results in increased autophagy, in Hep G2 Cells (PMID 24582693)
- the compound results in decreased cell population proliferation, in Epithelial Cells, Cell Line, Tumor (PMID 19625624)
- the compound results in decreased cell population proliferation, in Lung, Cell Line, Tumor (PMID 19625624)
- the compound results in decreased cell population proliferation, in Neuroglia, Cell Line, Tumor (PMID 19625624)
- the compound results in decreased cell population proliferation, in HCT116 Cells (PMID 25024815)
- the compound results in decreased cell population proliferation, in HT29 Cells (PMID 25024815)
- [the compound results in decreased lipid biosynthetic process] which results in decreased cell population proliferation, in Neuroglia, Cell Line, Tumor (PMID 19625624)
- Mevalonic Acid inhibits the reaction [the compound results in decreased cell population proliferation], in Neuroglia, Cell Line, Tumor (PMID 19625624)
- Palmitic Acid inhibits the reaction [the compound results in decreased cell population proliferation], in Neuroglia, Cell Line, Tumor (PMID 19625624)
- PTEN protein promotes the reaction [the compound results in decreased cell population proliferation], in Neuroglia, Cell Line, Tumor (PMID 19625624)
- the compound inhibits the reaction [[Oleic Acid affects cellular lipid metabolic process] which results in increased abundance of Lipids], in Hep G2 Cells (PMID 24286368)
- the compound inhibits the reaction [[Oleic Acid affects cellular triglyceride homeostasis] which results in increased abundance of Triglycerides], in Hep G2 Cells (PMID 24286368)
- the compound inhibits the reaction [[Oleic Acid affects cholesterol homeostasis] which results in increased abundance of Cholesterol], in Hep G2 Cells (PMID 24286368)
- the compound results in decreased glucose import across plasma membrane, in HCT116 Cells (PMID 25024815)
- the compound results in decreased glucose import across plasma membrane, in HT29 Cells (PMID 25024815)
- the compound results in increased long-chain fatty acid import into cell, in Hep G2 Cells (PMID 28038998)
- the compound inhibits the reaction [[aristolochic acid I co-treated with aristolochic acid II] results in increased negative regulation of cell population proliferation], in Endothelial Cells, Hybrid Cells (PMID 32119997)
- the compound results in increased negative regulation of lipid biosynthetic process, in Hep G2 Cells (PMID 24286368)
- the compound inhibits the reaction [TGFB1 protein results in increased negative regulation of protein serine/threonine kinase activity], in Hepatic Stellate Cells, Cell Line (PMID 27688165)
- [Methotrexate affects nucleotide metabolic process] which results in increased abundance of the compound, in Breast, Cell Line, Tumor (PMID 34953855)
- [Pyrimethamine affects nucleotide metabolic process] which results in increased abundance of the compound, in Breast, Cell Line, Tumor (PMID 34953855)
- the compound inhibits the reaction [Arsenic Trioxide results in increased positive regulation of apoptotic process], in Cell Line, Tumor (PMID 23469683)
- the compound promotes the reaction [Resveratrol inhibits the reaction [Glucose results in increased positive regulation of apoptotic process]], in Human Umbilical Vein Endothelial Cells (PMID 26188290)
- the compound inhibits the reaction [Acetaminophen results in decreased positive regulation of ATP biosynthetic process], in Hepatocytes, Cell Line, Tumor (PMID 26739624)
- the compound inhibits the reaction [[Acetaminophen results in decreased positive regulation of ATP biosynthetic process] which results in decreased abundance of Adenosine Triphosphate], in Hepatocytes, Cell Line, Tumor (PMID 26739624)
- the compound affects positive regulation of cAMP-dependent protein kinase activity, in Muscle, Skeletal, Cells, Cultured (PMID 22898769)
- the compound results in increased positive regulation of cAMP-dependent protein kinase activity, in Hep G2 Cells (PMID 24582693)
- the compound inhibits the reaction [Acetaminophen results in increased positive regulation of cell death], in Liver, Hepatocytes (PMID 27792760)
- the compound inhibits the reaction [Diclofenac results in increased positive regulation of cell death], in Liver, Hepatocytes (PMID 27792760)
- the compound results in increased positive regulation of cellular respiration, in Myeloid Progenitor Cells, Cell Line, Tumor (PMID 33070465)
- [the compound results in increased positive regulation of cellular respiration] which results in increased metabolism of Oxygen, in Myeloid Progenitor Cells, Cell Line, Tumor (PMID 33070465)
- the compound inhibits the reaction [[aristolochic acid I co-treated with aristolochic acid II] results in increased positive regulation of cytosolic calcium ion concentration], in Endothelial Cells, Hybrid Cells (PMID 32119997)
- the compound results in increased positive regulation of fatty acid oxidation, in Hep G2 Cells (PMID 24286368)
- Arsenic Trioxide inhibits the reaction [the compound results in increased positive regulation of intracellular signal transduction], in Cell Line, Tumor (PMID 23469683)
- the compound results in increased positive regulation of lipid storage, in Hep G2 Cells (PMID 28038998)
- the compound results in increased positive regulation of oxidative phosphorylation, in Fibroblasts, Cells, Cultured (PMID 26369791)
- [the compound co-treated with Sirolimus] results in increased positive regulation of protein export from nucleus, in Myeloid Progenitor Cells, Cell Line, Tumor (PMID 33070465)
- [[the compound co-treated with Sirolimus] results in increased positive regulation of protein export from nucleus] which affects the localization of ABL1 protein mutant form, in Myeloid Progenitor Cells, Cell Line, Tumor (PMID 33070465)
- the compound results in increased positive regulation of protein export from nucleus, in Myeloid Progenitor Cells, Cell Line, Tumor (PMID 33070465)
- the compound results in increased positive regulation of protein export from nucleus, in Bone Marrow, Leukocytes, Mononuclear, Cells, Cultured (PMID 33070465)
- the compound results in increased positive regulation of protein export from nucleus, in HEK293 Cells (PMID 33070465)
- [the compound results in increased positive regulation of protein export from nucleus] which affects the localization of ABL1 protein mutant form, in Myeloid Progenitor Cells, Cell Line, Tumor (PMID 33070465)
- [the compound results in increased positive regulation of protein export from nucleus] which affects the localization of ABL1 protein mutant form, in Bone Marrow, Leukocytes, Mononuclear, Cells, Cultured (PMID 33070465)
- [the compound results in increased positive regulation of protein export from nucleus] which affects the localization of ABL1 protein mutant form, in HEK293 Cells (PMID 33070465)
- [the compound results in increased positive regulation of protein export from nucleus] which affects the localization of BECN1 protein, in Myeloid Progenitor Cells, Cell Line, Tumor (PMID 33070465)
- [the compound results in increased positive regulation of protein export from nucleus] which affects the localization of BECN1 protein, in HEK293 Cells (PMID 33070465)
- [the compound results in increased positive regulation of protein export from nucleus] which affects the localization of XPO1 protein, in HEK293 Cells (PMID 33070465)
- the compound results in increased positive regulation of protein kinase activity, in Cell Line, Tumor (PMID 23469683)
- Arsenic Trioxide affects the reaction [the compound results in increased positive regulation of protein kinase activity], in Cell Line, Tumor (PMID 23469683)
- the compound results in increased positive regulation of protein serine/threonine kinase activity, in Hep G2 Cells (PMID 28038998)
- the compound results in increased positive regulation of protein serine/threonine kinase activity, in Myeloid Progenitor Cells, Cell Line, Tumor (PMID 33070465)
- TP53 gene mutant form promotes the reaction [the compound results in increased positive regulation of protein serine/threonine kinase activity], in Myeloid Progenitor Cells, Cell Line, Tumor (PMID 33070465)
- the compound results in increased positive regulation of TOR signaling, in Cell Line, Tumor (PMID 23469683)
- Arsenic Trioxide promotes the reaction [the compound results in increased positive regulation of TOR signaling], in Cell Line, Tumor (PMID 23469683)
- the compound inhibits the reaction [[Arachidonic Acid co-treated with Iron] affects regulation of mitochondrial membrane potential], in Hep G2 Cells (PMID 27916511)
- the compound inhibits the reaction [Glucose results in increased response to oxidative stress], in Umbilical Veins, Endothelial Cells, Cell Line (PMID 17916771)

Compound: AICA ribonucleotide (MeSH C031143)
